Organism: Bacillus subtilis 168
Source: SubtiWiki

Genes in order:
1. sdhC (BSU_28450): succinate dehydrogenase (cytochrome b558 subunit)
2. sdhA (BSU_28440): succinate dehydrogenase (flavoprotein subunit)
3. sdhB (BSU_28430): succinate dehydrogenase (iron-sulfur protein)

Translation inhibition: fsra
Sigma factor: sigA

Operon: sdhC to sdhB operon
